Organism: Homo sapiens

Steps (the source gives no order):

1. Binding
Participants: ITGA6, COL17A1
PMID: 9856810, 7790367

2. Binding
Participants: NTN1, ITGB4:ITGA6 [cytoplasm]
Where:
  ITGB4:ITGA6 = complex of ITGB4, ITGA6
PMID: 14602071

3. Binding
Participants: MET, ITGB4
PMID: 14602071, 11733063

4. Binding
Participants: ITGB4:ITGA6, LAMB2:LAMA5:LAMC1
Takes place in: extracellular region
Where:
  LAMB2:LAMA5:LAMC1 = complex of LAMB2, LAMA5, LAMC1
PMID: 10671376

5. Transport
Moves between compartments (not named in the source): EIF6
PMID: 9374518

6. Transport
Moves between compartments (not named in the source): SMAD3
PMID: 12902406

7. Transport
Moves between compartments (not named in the source): SMAD2
PMID: 12902406

8. Transport
Moves between compartments (not named in the source): RHOA
PMID: 10648558

9. Binding
Participants: SRC, PTK2
PMID: 18814027

10. Binding
Participants: LAMB3:LAMC2:LAMA3, ITGB4:ITGA6
Takes place in: extracellular region
Where:
  LAMB3:LAMC2:LAMA3 = complex of LAMB3, LAMC2, LAMA3
PMID: 8143784, 7721947

11. Binding
Participants: ITGB4:ITGA6, LAMB2:LAMA2:LAMC1
Takes place in: extracellular region
Where:
  LAMB2:LAMA2:LAMC1 = complex of LAMB2, LAMA2, LAMC1
PMID: 7721947

12. Binding
Participants: ITGB4:ITGA6, LAMB1:LAMC1:LAMA2
Takes place in: extracellular region
Where:
  LAMB1:LAMC1:LAMA2 = complex of LAMB1, LAMC1, LAMA2
PMID: 7721947

13. Binding
Participants: ITGB4:ITGA6, LAMA5:LAMC1:LAMB1
Takes place in: extracellular region
Where:
  LAMA5:LAMC1:LAMB1 = complex of LAMA5, LAMC1, LAMB1
PMID: 11733063

14. Binding
Participants: LAMB1:LAMC1:LAMA1, ITGB4:ITGA6
Takes place in: extracellular region
Where:
  LAMB1:LAMC1:LAMA1 = complex of LAMB1, LAMC1, LAMA1
PMID: 7721947

15. Binding
Participants: MST1R, SFN
PMID: 12919677

16. Binding
Participants: ITGB4, SHC1
PMID: 7556090, 11733063, 9171350, 11044453

17. Binding
Participants: SHC1, GRB2
PMID: 7556090, 9171350

18. Binding
Participants: ERBB2, ITGB4
PMID: 10744756

19. Binding
Participants: AR, EGFR
PMID: 12534934

20. Binding
Participants: ERBB2IP (ERBIN), DST
PMID: 11375975

21. Binding
Participants: GRB2, PTK2
PMID: 12110680

22. Binding
Participants: ITGB4, VIM
PMID: 12441134

23. Binding
Participants: ITGB4, PTK2
PMID: 12110680, 18814027

24. Binding
Participants: ITGB4, FYN
PMID: 11684709

25. Binding
Participants: RHOA, RTKN
PMID: 10648558

26. Binding
Participants: ITGB4, LAMB3:LAMC2:LAMA3 [extracellular region]
PMID: 12867433

27. Binding
Participants: ITGB4, PIK3R3:PIK3R2:PIK3CB:PIK3CA:PIK3R1:PIK3CD [cytoplasm]
Where:
  PIK3R3:PIK3R2:PIK3CB:PIK3CA:PIK3R1:PIK3CD = complex of PIK3R3, PIK3R2, PIK3CB, PIK3CA, PIK3R1, PIK3CD, PIK3CG
PMID: 11733063

28. Binding
Participants: MYLK3, PLEC1
PMID: 19419971

29. Binding
Participants: EIF4E, EIF4EBP1
PMID: 12105188

30. Binding
Participants: COL17A1, DSP
PMID: 12482924

31. Binding
Participants: COL17A1, PLEC1
PMID: 12482924

32. Binding
Participants: ITGA6, ITGB4
PMID: 11438664, 12867433, 9660880, 18814027

33. Binding
Participants: ITGB4, YES1
PMID: 11684709

34. Binding
Participants: ITGA6, CD151
PMID: 10811835

35. Binding
Participants: MST1R, YWHAZ
PMID: 12919677

36. Binding
Participants: YWHAQ, MST1R
PMID: 12919677

37. Binding
Participants: YWHAQ, ITGB4
PMID: 12919677

38. Binding
Participants: YWHAH, MST1R
PMID: 12919677

39. Binding
Participants: MST1R, YWHAE
PMID: 12919677

40. Binding
Participants: MST1R, YWHAB
PMID: 12919677

41. Binding
Participants: ITGB4, YWHAB
PMID: 12919677

42. Binding
Participants: DST, ITGB4
PMID: 12482924, 19403692, 14517317

43. Binding
Participants: CLCA2, ITGB4
PMID: 15987802, 12110680, 14512419

44. Binding
Participants: RPSA, ITGA6
PMID: 18219670, 20078909, 8999943, 11054877

45. Binding
Participants: ITGB4, CLCA1
PMID: 15987802, 12110680, 14512419

46. Binding
Participants: IRS1, PIK3R1
PMID: 11438664

47. Binding
Participants: IRS2, PIK3R1
PMID: 11438664

48. Binding
Participants: ITGB4, PLEC1
PMID: 10525545, 9247637, 9531560, 14517317

49. Binding
Participants: PAK1, RAC1
PMID: 14579272

50. Binding
Participants: DST, COL17A1
PMID: 12482924, 10637308

51. Binding
Participants: ERBB2, PIK3R1
PMID: 11331299, 15579904

52. Binding
Participants: ITGB4, ERBB2IP (ERBIN)
PMID: 11375975

53. Binding
Participants: EGFR, ITGA6:ITGB4 [plasma membrane]
Where:
  ITGA6:ITGB4 = complex of ITGA6, ITGB4
PMID: 11684709

54. Binding
Participants: PTPN11, ITGB4
PMID: 18974120, 17158954

55. Binding
Participants: TP73, ABL1
PMID: 12070014, 10391251

56. Binding
Participants: ERBB2, ITGA6:ITGB4 [plasma membrane]
PMID: 9344587, 11331299

57. Binding
Participants: ITGB4, COL17A1
PMID: 12482924, 9500991, 9087447, 9660880

58. Binding
Participants: ITGB4, EIF6
PMID: 9374518

59. Phosphorylation
Inputs: MST1R
Outputs: MST1R {O-phospho-L-serine at 1394} [cytoplasm]
Catalyst: AKT1
PMID: 12919677

60. Protein cleavage
Inputs: AKT1
Outputs: AKT1 [cytoplasm]
Catalyst: CASP3
PMID: 10579725

61. Phosphorylation
Inputs: PTK2
Outputs: PTK2 {phosphorylated} [cytoplasm]

62. Phosphorylation
Inputs: BAD
Outputs: BAD {phosphorylated} [cytoplasm]
Catalyst: AKT1
PMID: 10527852

63. Phosphorylation
Inputs: SRC
Outputs: SRC {O4'-phospho-L-tyrosine at 419}

64. Phosphorylation
Inputs: AKT1
Outputs: AKT1 {phosphorylated} [cytoplasm]
Catalyst: PIK3R1
PMID: 10527852

65. Phosphorylation
Inputs: ITGB4
Outputs: ITGB4 {phosphorylated} [plasma membrane]
Catalyst: MET
PMID: 11733063

66. Phosphorylation
Inputs: MAPK1
Outputs: MAPK1 {phosphorylated}

67. Phosphorylation
Inputs: ITGB4
Outputs: ITGB4 {O4'-phospho-L-tyrosine at 1564} [plasma membrane]
Catalyst: EPHB2
PMID: 18974120

68. Phosphorylation
Inputs: ERBB2
Outputs: ERBB2 {phosphorylated} [plasma membrane]
Catalyst: ERBB2
PMID: 11331299

69. Phosphorylation
Inputs: ITGA6
Outputs: ITGA6 {phosphorylated} [cytoplasm]
Catalyst: PRKCD
PMID: 11389095, 12919677

70. Phosphorylation
Inputs: JUN
Outputs: JUN {phosphorylated} [Nuclues]

71. Phosphorylation
Inputs: GAB1
Outputs: GAB1 {phosphorylated} [cytoplasm]

72. Phosphorylation
Inputs: ITGB4
Outputs: ITGB4 {phosphorylated} [cytoplasm]
Catalyst: PRKCD
PMID: 11389095, 12919677

73. Phosphorylation
Inputs: ITGB4
Outputs: ITGB4 {O-phospho-L-serine at 1364, O-phospho-L-serine at 1360} [cytoplasm]
Catalyst: PRKCA
PMID: 15121854, 12919677, 10477766

74. Phosphorylation
Inputs: PTK2
Outputs: PTK2 {O4'-phospho-L-tyrosine at 925} [cytoplasm]
Catalyst: SRC
PMID: 12110680

75. Phosphorylation
Inputs: MAPK14
Outputs: MAPK14 {phosphorylated} [cytoplasm]

76. Phosphorylation
Inputs: MAPK3
Outputs: MAPK3 {phosphorylated}

77. Phosphorylation
Inputs: AKT1
Outputs: AKT1 {phosphorylated} [cytoplasm]

78. Phosphorylation
Inputs: EIF4EBP1
Outputs: EIF4EBP1 {O-phospho-L-serine at 65} [cytoplasm]
Catalyst: MTOR
PMID: 12105188

79. Phosphorylation
Inputs: FOS
Outputs: FOS {phosphorylated} [Nucleus]

Genes (74): ABL1, AKT1, AR, BAD, CASP3, CD151, CLCA1, CLCA2, COL17A1, DSP, DST, EGFR, EIF4E, EIF4EBP1, EIF6, EPHB2, ERBB2, ERBIN, FOS, FYN, GAB1, GRB2, IRS1, IRS2, ITGA6, ITGB4, JUN, LAMA1, LAMA2, LAMA3, LAMA5, LAMB1, LAMB2, LAMB3, LAMC1, LAMC2, MAPK1, MAPK14, MAPK3, MET, MST1R, MTOR, MYLK3, NTN1, PAK1, PIK3CA, PIK3CB, PIK3CD, PIK3CG, PIK3R1, PIK3R2, PIK3R3, PLEC, PRKCA, PRKCD, PTK2, PTPN11, RAC1, RHOA, RPSA, RTKN, SFN, SHC1, SMAD2, SMAD3, SRC, TP73, VIM, YES1, YWHAB, YWHAE, YWHAH, YWHAQ, YWHAZ

These steps make up the pathway: Alpha6Beta4Integrin
NetPath (Pathway Commons 12)